aqp9a (ZFIN:ZDB-GENE-050809-119)
Organism: Danio rerio
Type: Gene Ontology causal activity model

Annotated activities:
- aqp9a has arsenite transmembrane transporter activity [direct assay: PMID 19939263]
- aqp9a has glycerol transmembrane transporter activity [direct assay: PMID 20149227]
- aqp9a has urea transmembrane transporter activity [direct assay: PMID 20149227]
- aqp9a has water transmembrane transporter activity [direct assay: PMID 19939263]